MNXR109581: R05433

Reaction: 2 indan-1-one + O2 + 2 NADPH = 2 NADP(+) + 2 3-Hydroxy-1-indanone
Not balanced or not checked.
Compounds:
- indan-1-one (MNXM1480; chebi:17404), C9H8O, charge 0, SMILES O=C1CCC2=CC=CC=C12
- O2 (MNXM735438; chebi:15379), O2, charge 0, SMILES O=O
- NADPH (MNXM738702; chebi:57783), C21H26N7O17P3, charge -4, SMILES NC(=O)C1=CN([C@@H]2O[C@H](COP(=O)([O-])OP(=O)([O-])OC[C@H]3O[C@@H](N4C=NC5=C4N=CN=C5N)[C@H](OP(=O)([O-])[O-])[C@@H]3O)[C@@H](O)[C@H]2O)C=CC1
- NADP(+) (MNXM5; chebi:58349), C21H25N7O17P3, charge -3, SMILES NC(=O)C1=CC=C[N+]([C@@H]2O[C@H](COP(=O)([O-])OP(=O)([O-])OC[C@H]3O[C@@H](N4C=NC5=C4N=CN=C5N)[C@H](OP(=O)([O-])[O-])[C@@H]3O)[C@@H](O)[C@H]2O)=C1
- 3-Hydroxy-1-indanone (MNXM6800; keggC:C07720), C9H8O2, charge 0, SMILES O=C1CC(O)C2=CC=CC=C12
EC numbers: 1.14.12.-

The same reaction in each source database:
- KEGG R05433: 2 Indanone + Oxygen + 2 NADPH + 2 H+ <=> 2 3-Hydroxy-1-indanone + 2 NADP+
- ModelSEED rxn03733 (R05433): 2 NADPH + O2 + 2 Indanone = 2 NADP + 2 H+ + 2 3-Hydroxy-1-indanone
